MNXR94710: N1-Methylnicotinamide transport

Reaction: H(+) (MNXM1) [side 1] + 1-methylnicotinamide (MNXM2172) [side 2] + ADP (MNXM40333) [side 1] + phosphate (MNXM9) [side 1] = 1-methylnicotinamide (MNXM2172) [side 1] + ATP (MNXM3) [side 1] + H2O (WATER) [side 1]
Mass and charge balanced. Transport between compartments.

The same reaction in each source database:
- BiGG 1MNCAMti (N1-Methylnicotinamide transport): ADP C10H12N5O10P2 [cytosol] + H+ [cytosol] + Phosphate [cytosol] + 1 Methylnicotinamide C7H9N2O [extracellular] = ATP C10H12N5O13P3 [cytosol] + H2O H2O [cytosol] + 1 Methylnicotinamide C7H9N2O [cytosol]
- VMH 1MNCAMti: Water [cytosol] + 1-methylnicotinamide [cytosol] + ATP [cytosol] => h [cytosol] + 1-methylnicotinamide [extracellular] + ADP [cytosol] + hydrogenphosphate [cytosol]
